Organism: Mus musculus

Receptors in cell-cell communication lists:
1. A0A0R4J0I9: listed by OmniPath ligrecextra; stimulation; PMID 15001579, 16713569, 10896774
2. A0A338P795: listed by OmniPath ligrecextra; PMID 32196115
3. Itgav (Integrin alpha-V): listed by OmniPath ligrecextra; PMID 32196115
4. Plaur (Urokinase plasminogen activator surface receptor): listed by OmniPath ligrecextra; PMID 35596683, 10896774

Ligand: G5E899